(gibberellin-1),2-oxoglutarate:oxygen oxidoreductase (2beta-hydroxylating)
KEGG reaction R06342

[Equation]
Gibberellin A34 <=> Gibberellin A34-catabolite

[Compounds]
* Gibberellin A34 (C11868, C19H24O6)
* Gibberellin A34-catabolite (C11869, C19H22O6)

[Substrate-product pairs]
* Gibberellin A34 / Gibberellin A34-catabolite (RC01604)

[Pathways]
* Diterpenoid biosynthesis (map00904)

[Enzymes]
* gibberellin 2beta-dioxygenase (EC 1.14.11.13)

[Orthologs]
* gibberellin 2beta-dioxygenase (GA2ox, K04125): Arabidopsis GA2OX6, GA2OX2, GA2OX4, GA2OX7, ATGA2OX1, ATGA2OX3, AT3G47190, GA2OX8, AT5G58660

[Comment]
* GA2OX2
